Functional roles, each with the reactions it catalyses.

Beta-hexosaminidase (EC 3.2.1.52)
  rxn00016: H2O + Chitobiose => 2 N-Acetyl-D-glucosamine
novel N-acetylglucosamine kinase of eukaryotic type (EC 2.7.1.59)
  rxn00892: ATP + N-Acetyl-D-glucosamine <=> ADP + H+ + N-Acetyl-D-glucosamine 6-phosphate
predicted N-acetylglucosamine kinase, glucokinase-like (EC 2.7.1.59)
  rxn00892: ATP + N-Acetyl-D-glucosamine <=> ADP + H+ + N-Acetyl-D-glucosamine 6-phosphate
N-acetylglucosamine-6-phosphate deacetylase (EC 3.5.1.25)
  rxn01484: H2O + N-Acetyl-D-glucosamine 6-phosphate <=> Acetate + D-Glucosamine phosphate
Glucosamine-6-phosphate deaminase (EC 3.5.99.6)
  rxn00552: H2O + D-Glucosamine phosphate <=> NH3 + D-fructose-6-phosphate
Glucosamine-6-phosphate deaminase [isomerizing], alternative (EC 3.5.99.6)
  rxn00552: H2O + D-Glucosamine phosphate <=> NH3 + D-fructose-6-phosphate
PTS system, N-acetylglucosamine-specific IIB component (EC 2.7.1.69)
  rxn05485: Phosphoenolpyruvate [inside] + N-Acetyl-D-glucosamine [outside] <=> Pyruvate [inside] + N-Acetyl-D-glucosamine 6-phosphate [inside]
PTS system, N-acetylglucosamine-specific IIC component (EC 2.7.1.69)
  rxn05485: Phosphoenolpyruvate [inside] + N-Acetyl-D-glucosamine [outside] <=> Pyruvate [inside] + N-Acetyl-D-glucosamine 6-phosphate [inside]

These steps belong to the SEED subsystem Chitin and N-acetylglucosamine utilization.
Class: Carbohydrates > Aminosugars